4-tert-octylphenol
Myodes glareolus, Comparative Toxicogenomics Database, MeSH C105260

4-tert-octylphenol results in decreased expression of mRNA:
- ESR1 (PMID 23557686)

4-tert-octylphenol results in decreased expression of protein:
- ESR1 (PMID 23557686)

Interactions in context:
- Fulvestrant inhibits the reaction [4-tert-octylphenol results in decreased expression of ESR1 mRNA] (PMID 23557686)
